Pathway figure: Metabolic model for Pseudomonas sp
Paper: From genome to lifestyle: adaptive strategies of Pseudomonas sp. AU10 and its Antarctic lineage. César X. García-Laviña, et al. Appl Environ Microbiol. 2026 Apr;92(4). PMC13101481, F1

Caption: Metabolic model for Pseudomonas sp. AU10 carbon metabolism based on genomic and phenotypic information. A schematic cell is depicted with both membranes defining the cytosolic and periplasmic subcellular spaces. Transport systems are represented schematically, with different colors according to their specificity: sugars and derivatives in red; polyols in orange; organic acids in green; amino acids and derivatives in blue; and nucleotide bases in purple. Phosphotransferase transport systems are identified as PTS. Central carbon pathways are represented as solid-colored arrows: gluconeogenic and glycolytic reactions in red; Entner–Doudoroff pathway in purple; decarboxylation of pyruvate and the Krebs cycle in blue; the methylcitrate cycle in yellow; anaplerotic nodes including the glyoxylate shunt in orange; and cataplerotic/gluconeogenic interconnecting nodes in green. Deduced catabolic pathways for each carbon source are represented with dashed gray arrows showing the point of central carbon pathways at which they end. Solid gray lines represent pathways named in the figure. Abbreviations: 2PG, 2-phosphoglycerate; 3PG, 3-phosphoglycerate; BCAA, branched-chain amino acids; BPG, 2,3-bisphosphoglycerate; DHAP, dihydroxyacetone phosphate; FBP, fructose-1,6-bisphosphate; G3P, glyceraldehyde 3-phosphate; G6P, glucose-6-phosphate; KDPG, 2-dehydro-3-deoxy-6-phospho-gluconate; PEP, 2-phosphoenolpyruvate
